Pathway figure: Perturbation response network of the E. coli central metabolic pathway obtained from the analysis
Paper: A structural approach to understanding enzymatic regulation of chemical reaction networks. Atsushi Mochizuki. Biochem J. 2022 Jun 17;479(11):1265-1283. PMC9246345, F6

Caption: The numbers at the bottom of each box indicate the reaction parameters that were perturbed. The chemical name in each box and in all boxes followed by an arrow extending downward indicates the chemicals whose concentration changes in response to a given perturbation. Colors correspond to those in [].
